Developmental delay with dysmorphic facies and dental anomalies
KEGG disease H02686
Category: Congenital malformation

Developmental delay with dysmorphic facies and dental anomalies (DEFDA) is a neurodevelopmental disorder associated with SATB1 dysfunction. SATB1 encodes a transcription factor with crucial roles in development and maturation of T cells. Missense variants in the CUT1 and CUT2 DNA-binding domains result in a severe phenotype that is known as den Hoed-de Boer-Voisin syndrome (DHDBV).

## Genes
  (DEFDA/DHDBV) SATB1 (SATB homeobox 1)

## Subgroups
  Den Hoed-de Boer-Voisin syndrome (DHDBV)

## Classification
  Human diseases in ICD-11 classification > 20 Developmental anomalies > LD90  Conditions with disorders of intellectual development as a relevant clinical feature

## Cross-references
  ICD-11: LD90.Y
  OMIM: 619228 619229

## References
  den Hoed J et al. Mutation-specific pathophysiological mechanisms define different neurodevelopmental disorders associated with SATB1 dysfunction. Am J Hum Genet 108:346-356 (2021) doi:10.1016/j.ajhg.2021.01.007
